Reaction catalysed:
- (+)-neomenthol + NADP(+) = (1R,4S)-menthone + NADPH + H(+)
Rhea reactions: (+)-neomenthol + NADP(+) = (1R,4S)-menthone + NADPH + H(+) (RHEA:23812)

Swiss-Prot proteins (2 in 2 organisms):
- Arabidopsis thaliana (Mouse-ear cress): SDR1 (Q9M2E2)
- Capsicum annuum (Capsicum pepper): MNR1 (B2X050)

This is EC 1.1.1.208, (+)-neomenthol dehydrogenase.
Other names: monoterpenoid dehydrogenase
Class: Oxidoreductases (EC 1.-.-.-) > Acting on the CH-OH group of donors (EC 1.1.-.-) > With NAD(+) or NADP(+) as acceptor (EC 1.1.1.-)
Comments:
- Acts on a number of other cyclohexanols and cyclohexenols.
- Not identical with EC 1.1.1.207.
